A drug

Properties
Formula: C49H66N10O10S2
Exact mass: 1018.4405
Mol weight: 1019.24

Efficacy
Antisecretory (hormone), Somatostatin receptor agonist

Targets
SSTR2

Pathways of the targets
cAMP signaling pathway (hsa04024)
Neuroactive ligand-receptor interaction (hsa04080)
Gastric acid secretion (hsa04971)

Class
Hormonal agent
DG01588  Somatostatin receptor agonist

This drug is Octreotide (USAN/INN).
KEGG drug D00442

Classification
Anatomical Therapeutic Chemical (ATC) classification > H SYSTEMIC HORMONAL PREPARATIONS, EXCL. SEX HORMONES AND INSULINS > H01 PITUITARY AND HYPOTHALAMIC HORMONES AND ANALOGUES > H01C HYPOTHALAMIC HORMONES > H01CB Somatostatin and analogues > H01CB02 Octreotide
Drug groups > Hormonal agent > DG01588  Somatostatin receptor agonist > DG00501  Octreotide
Target-based classification of drugs > G Protein-coupled receptors > Rhodopsin family > Somatostatin > SSTR2

Comment
Same as: C07306
ATC code: H01CB02
Chemical structure group: DG00501
Product (DG00501): D02250<JP> D06495<US>

Cross-references
CAS: 83150-76-9
PubChem: 7847508
LigandBox: D00442
NIKKAJI: J23.724H
